Pathway figure: Beyond the polymeraseG theory: Production of ROS as a mode of NRTI-induced mitochondrial toxicity
Paper: Beyond the polymerase-γ theory: Production of ROS as a mode of NRTI-induced mitochondrial toxicity. Reuben L. Smith, et al. PLoS One. 2017;12(11):e0187424. PMC5667870, F4

Caption: NRTIs directly inhibit the mitochondrial respiratory chain (MRC) inducing an increase in reactive oxygen species (ROS). NRTIs also inhibit mtDNA replication which can, in time, disrupt MRC function through a depletion of mtDNA encoded transcripts and MRC complex components. Augmented ROS production likely induces mitohormetic signalling which involves factors involved in prolonged longevity signalling culminating in increased lifespan (red dashed arrow). Based on our results, likely signalling pathway include CEP-1, SKN-1 and HIF-1. NRTI induced ROS also prompts gst-4 expression. Black solid arrows indicate results from this study. Grey dashed arrows indicate hypothetical pathways.
